Alanine and aspartate metabolism in Homo sapiens
Subsystem of Recon3D, a genome-scale metabolic model of Homo sapiens, version 3.01. It holds 16 reactions and 15 genes.

1. Alanine-Glyoxylate Transaminase (Irreversible), Mitochondrial, EC 2.6.1.44
   L-Alanine + Glyoxylate → Pyruvate + Glycine  (mitochondrion)
   Genes: AGXT2 or ETNPPL
   Evidence: PMID 15240345, 9038835, 9783918

2. Alanine-Glyoxylate Transaminase (Irreversible),, Peroxisomal, EC 2.6.1.44
   L-Alanine + Glyoxylate → Pyruvate + Glycine  (peroxisome)
   Genes: AGXT
   Evidence: PMID 1703535, 9038835, 9783918

3. L-Asparaginase, Mitochondrial, EC 3.5.1.1
   H2O + L-Asparagine → L-Aspartate + Ammonium  (mitochondrion)
   Genes: ASRGL1
   Evidence: PMID 11984834

4. Aspartate N-Acetyltransferase, Mitochondrial, EC 2.3.1.17
   L-Aspartate + Acetyl Coenzyme A → H+ + CoA + N-Acetyl-L-Aspartate  (mitochondrion)
   Evidence: PMID 11279290

5. Aspartate Transaminase, EC 2.6.1.1
   2-Oxoglutarate + L-Aspartate ⇌ L-Glutamate + Oxaloacetate  (mitochondrion)
   Genes: GOT2
   Evidence: PMID 6930651

6. D-Aspartate Oxidase, Peroxisomal, EC 1.4.3.1
   Oxygen + H2O + D-Aspartate → Hydrogen Peroxide + Ammonium + Oxaloacetate  (peroxisome)
   Genes: DDO or DDO
   Evidence: PMID 12209855, 9820813

7. N-Acetyl-L-Aspartate Amidohydrolase, EC 3.5.1.15
   H2O + N-Acetyl-L-Aspartate → L-Aspartate + Acetate  (cytosol)
   Genes: ASPA or ACY3
   Evidence: PMID 8252036

8. N-Acyl-Aliphatic-L-Amino Acid Amidohydrolase, EC 3.5.1.14
   H2O + N-Acetyl-L-Alanine ⇌ Acetate + L-Alanine  (cytosol)
   Evidence: PMID 9518469

9. Gamma-Glutamyltransferase, EC 2.3.2.2
   L-Alanine + Reduced Glutathione ⇌ L-Cysteinylglycine + Gama-L-Glutamyl-L-Alanine  (cytosol)
   Evidence: PMID 7892271

10. Alanine Racemase, EC 5.1.1.1
   L-Alanine ⇌ D-Alanine  (cytosol)
   Genes: PLPBP

11. Argininosuccinate Synthase, EC 6.3.4.5
   ATP + L-Aspartate + L-Citrulline → H+ + AMP + Diphosphate + L-Arginosuccinic Acid  (cytosol)
   Genes: ASS1 or ASS1

12. Argininosuccinate Lyase, EC 4.3.2.1
   L-Arginosuccinic Acid ⇌ Fumarate + L-Arginine  (cytosol)
   Genes: ASL
   Evidence: PMID 11747432, 12408190, 3463959

13. Asparagine Synthase (Glutamine-Hydrolysing), EC 6.3.5.4
   H2O + ATP + L-Aspartate + L-Glutamine → H+ + L-Glutamate + AMP + Diphosphate + L-Asparagine  (cytosol)
   Genes: ASNS or ASNS or ASNS
   Evidence: PMID 2564390, 2886907

14. L-Asparagine Amidohydrolase / Cyanoamino Acid Metabolism / Nitrogen Metabolism Ec:3.5.1.1 Ec:3.5.1.38
   H2O + L-Asparagine → Ammonium + L-Aspartate  (cytosol)
   Genes: ASPG
   Evidence: PMID 4311065, 4894450

15. Aspartate Transaminase, EC 2.6.1.1
   2-Oxoglutarate + L-Aspartate ⇌ L-Glutamate + Oxaloacetate  (cytosol)
   Genes: GOT1
   Evidence: PMID 2225456, 6930651

16. Amino-Acid N-Acetyltransferase, EC 2.3.1.1
   Acetyl Coenzyme A + L-Alanine ⇌ H+ + CoA + N-Acetyl-L-Alanine  (mitochondrion)
   Genes: NAGS
   Evidence: PMID 12459178, 12594532